Relations of Homo sapiens HNRNPH1 in Comparative Toxicogenomics Database, through Pathway Commons
Gene-to-gene relations here were derived automatically, often by joining two papers through a shared chemical. They need not mean that one gene acts on the other.

HNRNPH1 changes the state of NDUFB11 [PMID 23246602].
HNRNPH1 has its expression controlled by FGF2 [PMID 37664457]; INS [PMID 28628672]; NOG [PMID 27188386]; TP53 [PMID 15016801].
HNRNPH1 has its state changed by ATOX1 [PMID 15359738, 32278528]; ATP7A [PMID 11350187, 14985339, 15359738, 15467011, 15923132, 21336677 and 5 more]; ATP7B [PMID 15359738, 16549536, 24368744, 24522273, 32278528]; CLDN3 [PMID 15359738, 23053666]; CLDN4 [PMID 15359738, 23053666]; FLOT1 [PMID 22669515, 25895662]; FLOT2 [PMID 22669515, 25895662]; MTHFR [PMID 15359738, 24583748]; OGA; SCO1 [PMID 15359738, 21563821]; SCO2 [PMID 15359738, 21563821, 23345593]; SELENBP1 [PMID 15359738, 23720494]; SLC31A1 [PMID 15359738, 25594011, 32278528]; SLC31A2 [PMID 15359738, 24522273]; SMIM1 [PMID 15359738, 23720494].
HNRNPH1 is affected by (-)-epigallocatechin 3-gallate [PMID 22079256]; 17beta-estradiol [PMID 16514628]; 17beta-hydroxy-17-methylestra-4,9,11-trien-3-one [PMID 17220478]; 2-palmitoylglycerol [PMID 37199045]; 3',5'-cyclic UMP; 3-isobutyl-1-methyl-7H-xanthine [PMID 28628672]; 5-fluorouracil; Arsenic Trioxide [PMID 20458559, 25258189]; Copper; DDE [PMID 26186133]; Enterolactone [PMID 19167446]; FR900359 [PMID 37730182]; Lactic Acid [PMID 30851411]; Resveratrol [PMID 23557933]; Zinc deficiency [PMID 18356318]; acrolein [PMID 32699268, 32845096]; afimoxifene [PMID 16514628]; all-trans-retinoic acid [PMID 17098229]; alpha-pinene [PMID 32699268]; aminoglutethimide [PMID 26102013]; aristolochic acid A [PMID 33212167]; arsenite(3-) [PMID 23974009]; bisphenol A [PMID 21786754, 25181051, 29275510, 30903817, 32156529, 33221593 and 2 more]; bisphenol F [PMID 28628672]; bufalin [PMID 23091618].
HNRNPH1 is affected by cadmium atom [PMID 23369406, 35301059]; cadmium dichloride [PMID 26472689, 33453195]; caffeine [PMID 31195006, 35688186]; chloropicrin [PMID 26352163]; cisplatin [PMID 20540955, 27392435]; cobalt dichloride [PMID 19376846]; copper(II) sulfate [PMID 19549813]; coumarin [PMID 35688186]; coumestrol [PMID 19167446]; cyclosporin A [PMID 25562108]; dexamethasone [PMID 28628672]; diallyl trisulfide [PMID 16344271]; diazinon [PMID 22964155]; dicrotophos [PMID 28302478]; diethylstilbestrol [PMID 36621641]; dorsomorphin [PMID 27188386]; enzyme inhibitor [PMID 23301498]; fulvestrant [PMID 16514628]; hydrogen peroxide [PMID 21179406]; indometacin [PMID 28628672]; ivermectin [PMID 32959892]; lead(0) [PMID 28903495]; methyl methanesulfonate [PMID 23649840]; metolachlor [PMID 34516295]; ozone [PMID 32699268, 32845096].
HNRNPH1 is affected by paclitaxel [PMID 15000894]; perfluorooctane-1-sulfonic acid [PMID 27153767]; phenylmercury acetate [PMID 26272509, 27188386]; potassium chromate [PMID 22079256]; quercetin [PMID 21632981]; raloxifene hydrochloride [PMID 16514628]; ribonucleotide; rotenone [PMID 23246602]; silicon dioxide [PMID 25895662]; succimer [PMID 26378955]; sulforaphane; sunitinib [PMID 31533062]; tamoxifen [PMID 17098229]; trichostatin A [PMID 24935251]; valproic acid [PMID 20546886, 26272509, 27188386]; volatile organic compound [PMID 32699268].
HNRNPH1 is in a complex with NDRG1.